H2AC6 (histone cluster 1, H2ac)
Signalling relations curated in SPIKE. Organism: Homo sapiens.

- Interacts with: TFAP2B (IP) [PMID 16169070]